Pathway figure: Overcoming T cell exhaustion in infection and cancer
Paper: Overcoming T cell exhaustion in infection and cancer. Kristen E. Pauken, et al. Trends Immunol. ;36(4):265-276. PMC4393798, F2

Caption: During chronic infection, two subsets of CD8+ T cells have been identified based on expression of PD-1 and the T-box transcription factors T-bet and Eomes []. Cells that express high levels of T-bet, lower levels of Eomes, and intermediate levels of PD-1 retain greater proliferative potential, the ability to produce slightly greater amounts of IFNγ and TNFα, are preferentially found in the spleen and blood [], and are more responsive to reinvigoration following PD-1 pathway blockade []. Cells that express higher Eomes, lower T-bet, and high PD-1 show elevated expression of other inhibitory receptors (IRs) (e.g. Tim-3, CD160, and Lag-3), reduced proliferative potential and reduced co-production of IFNγ and TNFα, but retain a greater capacity for killing and preferentially localize to non-lymphoid tissues []. These cells also display reduced potential for reinvigoration by PD-1 pathway blockade []. Importantly, there is a lineage relationship between these two subsets. The T-betHi PD-1int subset serves as a progenitor population for both maintaining itself and the EomesHi PD-1Hi terminal-progeny subset []. The conversion from T-betHi PD-1int to EomesHi PD-1Hi cells is linked to extensive antigen-driven proliferation. High levels of antigen and/or lack of CD4+ T cell help favor the conversion from T-betHi to EomesHi cells [].
